Reaction: H+ + NADPH + O2 + N-Hydroxy-L-tyrosine <-> H2O + NADP+ + N,N-Dihydroxy-L-tyrosine (SABIO-RK)